L-tryptophan biosynthesis in Nitratiruptor sp. (strain SB155-2)

Class: Amino-acid biosynthesis

Sub-pathway: L-tryptophan from chorismate
Step 3 of 5: N-(5'-phosphoribosyl)anthranilate isomerase, gene trpF (NIS_0321), UniProt A6Q1S6, EC 5.3.1.24
  N-(5-phospho-beta-D-ribosyl)anthranilate = 1-(2-carboxyphenylamino)-1-deoxy-D-ribulose 5-phosphate [RHEA:21540]
  Evidence for the pathway: by sequence model
Step 4 of 5: Indole-3-glycerol phosphate synthase, gene trpC (NIS_0989), UniProt A6Q3P0, EC 4.1.1.48
  1-(2-carboxyphenylamino)-1-deoxy-D-ribulose 5-phosphate + H(+) = (1S,2R)-1-C-(indol-3-yl)glycerol 3-phosphate + CO2 + H2O [RHEA:23476]
  Evidence for the pathway: by sequence model
